Succinate-semialdehyde dehydrogenase [NADP+] (gabD, b2661, UniProt P25526); also called SSDH

Organism: Escherichia coli K-12 MG1655
EC: 1.2.1.79, 1.2.1.-
General function: Involved in oxidoreductase activity
Specific function: Succinate semialdehyde + NAD(P)(+) + H(2)O = succinate + NAD(P)H

Metabolites:
Glutaric acid; Hydrogen ion; NAD; NADH; NADP; NADPH; Succinic acid; Succinic acid semialdehyde; Water

Gene Ontology:
Function: catalytic activity; oxidoreductase activity; oxidoreductase activity, acting on the aldehyde or oxo group of donors; oxidoreductase activity, acting on the aldehyde or oxo group of donors, NAD or NADP as acceptor
Process: metabolic process; oxidation reduction

References:
PMID 9278503, PMID 16738553, PMID 8297211, PMID 9205837